ZFP82 (Homo sapiens): relations recorded in Comparative Toxicogenomics Database
Gene-to-gene relations here were derived automatically, often by joining two papers through a shared chemical. They need not mean that one gene acts on the other.

ZFP82 has its expression controlled by NOG [PMID 27188386].
ZFP82 has its state changed by AQP7 [PMID 11972053, 32406909]; AQP9 [PMID 11972053, 19341753, 32406909]; AS3MT [PMID 28537708, 32406909]; CTSL [PMID 23968587, 32406909]; GSTO1 [PMID 16930657, 32406909]; PNP [PMID 12928150, 19248796, 32406909]; SLCO1B1 [PMID 16479312, 32406909].
ZFP82 is affected by Resveratrol [PMID 23557933]; aflatoxin B1 [PMID 27153756]; arsenite(3-) [PMID 23974009, 32406909]; atrazine [PMID 22378314]; benzo[a]pyrene [PMID 27901495]; butanal [PMID 26079696]; dorsomorphin [PMID 27188386]; doxorubicin [PMID 29803840]; fonofos [PMID 22847954]; formaldehyde [PMID 20655997]; parathion [PMID 22847954]; phenylmercury acetate [PMID 26272509, 27188386]; propanal [PMID 26079696]; sodium arsenite [PMID 34032870]; temozolomide [PMID 31758290]; terbufos [PMID 22847954]; uranium atom [PMID 15672453]; valproic acid [PMID 23179753, 25979313, 27188386, 28001369].
ZFP82 is in a complex with G3BP1.